Reaction: NAD+ + L-Threonine methyl ester <-> NADH + H+ + L-2-Amino-3-oxobutanoate methyl ester (SABIO-RK)